# TauR - Comamonadaceae

Organism: Comamonadaceae
Source: RegPrecise 3
Regulator type: Transcription factor
Genomes: Verminephrobacter eiseniae EF01-2 (11 genes); Delftia acidovorans SPH-1 (10 genes); Comamonas testosteroni KF-1 (6 genes); Variovorax paradoxus S110 (5 genes)
Most common sites: CTGGCTCCAT-(13)-CTGGTACTTT, GTGCGCCAGG-(13)-CTGGCACGCC, CTGGCCCTGC-(13)-TTGGCTCTTC, CTGGCTCCTA-(13)-GTGGCCCCCG, CTGGCTCTAT-(13)-GTGGCGCTAA, CTGGACCTAA-(13)-CTGGTTCTAA

Regulated gene orthologs, most conserved first:
- tauY (Taurine dehydrogenase, large subunit): 4 of 4 genomes (Veis_4289, Daci_2019, CtesDRAFT_2754, Vapar_3850)
- tauA (Taurine ABC transporter, taurine-binding periplasmic protein TauA): 3 of 4 genomes (Veis_4286, CtesDRAFT_2755, Vapar_3846)
- tauB (Taurine ABC transporter, ATP-binding protein TauB): 3 of 4 genomes (Veis_4285, CtesDRAFT_2756, Vapar_3845)
- tauC (Taurine ABC transporter, permease protein TauC): 3 of 4 genomes (Veis_4284, CtesDRAFT_2757, Vapar_3844)
- tauX (Putative small subunit of taurine dehydrogenase): 3 of 4 genomes (Daci_2020, CtesDRAFT_2753, Vapar_3849)
- odpA (Oligopeptide ABC transporter, periplasmic oligopeptide-binding protein OppA (TC 3.A.1.5.1)): 2 of 4 genomes (Veis_4290, Daci_5671)
- oppB (Oligopeptide transport system permease protein OppB (TC 3.A.1.5.1)): 2 of 4 genomes (Veis_4291, Daci_5670)
- oppC (Oligopeptide transport system permease protein OppC (TC 3.A.1.5.1)): 2 of 4 genomes (Veis_4292, Daci_5669)
- oppD (Oligopeptide transport ATP-binding protein OppD (TC 3.A.1.5.1)): 2 of 4 genomes (Veis_4293, Daci_5668)
- oppF (Oligopeptide transport ATP-binding protein OppF (TC 3.A.1.5.1)): 2 of 4 genomes (Veis_4294, Daci_5667)
- COG1574 (Amidohydrolase): 2 of 4 genomes (Veis_4295, Daci_5666)
- COG0523 (Cobalamin synthesis protein/P47K): 2 of 4 genomes (Veis_4296, Daci_5665)
- gabP (Gamma-aminobutyrate permease): 2 of 4 genomes (Daci_2021, CtesDRAFT_2752)

Biological process: Taurine utilization
Effector: Taurine
Regulator family: GntR/MocR
